Organism: Homo sapiens
Source: CollecTRI2
Regulator class: DNA-binding transcription factor
Content: signed links from curated resources and from text mining of abstracts (ExTRI2); counts in brackets are statements of an increase or a decrease

Activated targets (1):
- CTNNB1 (catenin beta 1): ExTRI2; PMID 29329560

Repressed targets (2):
- MYF5 (myogenic factor 5): ExTRI2 (1 up, 1 down); PMID 18723017, 19829708
- MYOD1 (myogenic differentiation 1): ExTRI2; PMID 18723017

Regulator: DUX4L9 (double homeobox 4 like 9 (pseudogene))
